ellipticine
organism not stated, Comparative Toxicogenomics Database, MeSH C034192

Ellipticine results in decreased activity of protein:
- CYP1A1 (PMID 15507517)
- TOP2A (PMID 16027529)
